Organism: Yersinia pseudotuberculosis serotype I (strain IP32953)

Sub-pathway: CMP-3-deoxy-D-manno-octulosonate from 3-deoxy-D-manno-octulosonate and CTP
Step 1 of 1: 3-deoxy-manno-octulosonate cytidylyltransferase, gene kdsB (YPTB1425), UniProt Q66CH8, EC 2.7.7.38
  3-deoxy-alpha-D-manno-oct-2-ulosonate + CTP = CMP-3-deoxy-beta-D-manno-octulosonate + diphosphate [RHEA:23448]
  Location: Cytoplasm
  Evidence for the pathway: by sequence model

Pathway: CMP-3-deoxy-D-manno-octulosonate biosynthesis (nucleotide-sugar biosynthesis) in Yersinia pseudotuberculosis serotype I (strain IP32953).
